beta-D-GlcA-(1->4)-beta-D-GlcA-(1->3)-alpha-D-GalNAc-(1->6)-alpha-D-GalNAc-diphospho-ditrans,octacis-undecaprenol (cpd32312) in ModelSEED biochemistry

formula C83H130N2O29P2, charge -4, mass 1681.883; SMILES CC(=O)N[C@H]1[C@@H](OP(=O)([O-])OP(=O)([O-])OC/C=C(/C)CC/C=C(/C)CC/C=C(/C)CC/C=C(/C)CC/C=C(/C)CC/C=C(/C)CC/C=C(/C)CC/C=C(/C)CC/C=C(\C)CC/C=C(\C)CCC=C(C)C)O[C@H](CO[C@@H]2O[C@H](CO)[C@H](O)[C@H](O[C@@H]3O[C@H](C(=O)[O-])[C@@H](O[C@@H]4O[C@H](C(=O)[O-])[C@@H](O)[C@H](O)[C@H]4O)[C@H](O)[C@H]3O)[C@H]2NC(C)=O)[C@H](O)[C@@H]1O; InChIKey RRUWUEGMDWWMSP-YBGORGBCSA-J

Synonyms: beta-D-GlcA-(1->4)-beta-D-GlcA-(1->3)-alpha-D-GalNAc-(1->6)-alpha-D-GalNAc-PP-Und; beta-D-glucuronosyl-(1->4)-beta-D-glucuronosyl-(1->3)-N-acetyl-alpha-D-galactosaminyl-(1->6)-N-acetyl-alpha-D-galactosaminyl-diphospho-ditrans,octacis-undecaprenol

MetaCyc CPD-19351

Formed in:
- beta-D-GlcA-(1->4)-beta-D-GlcA-(1->3)-alpha-D-GalNAc-(1->6)-alpha-D-GalNAc-diphospho-ditrans,octacis-undecaprenol [inside] <=> beta-D-GlcA-(1->4)-beta-D-GlcA-(1->3)-alpha-D-GalNAc-(1->6)-alpha-D-GalNAc-diphospho-ditrans,octacis-undecaprenol [outside] (rxn43994)
- UDPglucuronate + beta-D-GlcA-(1->3)-alpha-D-GalNAc-(1->6)-alpha-D-GalNAc-diphospho-ditrans,octacis-undecaprenol <=> UDP + H+ + beta-D-GlcA-(1->4)-beta-D-GlcA-(1->3)-alpha-D-GalNAc-(1->6)-alpha-D-GalNAc-diphospho-ditrans,octacis-undecaprenol (rxn48142)
Consumed in:
- beta-D-GlcA-(1->4)-beta-D-GlcA-(1->3)-alpha-D-GalNAc-(1->6)-alpha-D-GalNAc-diphospho-ditrans,octacis-undecaprenol <=> 2 H+ + 2 Bactoprenyl diphosphate + CPD-19352 (rxn44116)
- 2 beta-D-GlcA-(1->4)-beta-D-GlcA-(1->3)-alpha-D-GalNAc-(1->6)-alpha-D-GalNAc-diphospho-ditrans,octacis-undecaprenol <=> H+ + Bactoprenyl diphosphate + CPD-19352 (rxn58383)